KIF1B (kinesin family member 1B)
Signalling relations curated in SPIKE. Organism: Homo sapiens.

- Interacts with: MAGI1 (Y2H) [PMID 17145710]; PTN (Y2H) [PMID 16169070]; DLG1 (Y2H) [PMID 17145710]; SETDB1 (Y2H) [PMID 16169070]; EEF1A1 (IP) [PMID 16169070]; KAT5 (Y2H) [PMID 16169070]; DLG4 (Y2H) [PMID 17145710]; MXI1 (IP) [PMID 18022368]; CCR5 (Y2H) [PMID 17145710]; YWHAG (Y2H) [PMID 15324660, 17145710]